iRhto1108C (BioModels MODEL2408140001): Tryptophan metabolism
Organism: an unnamed organism
18 reactions and 23 genes.
The model assigns no subsystems; reactions are grouped by the KEGG pathway of their KEGG reaction, so a group may be only a fragment of its pathway.

1. acetyl-CoA C-acetyltransferase, EC 2.3.1.9
   2 acetyl-CoA -> acetoacetyl-CoA + CoA  (cytoplasm)
   Genes: ERG10 [rt0310]

2. aldehyde dehydrogenase (indole-3-acetaldehyde, NAD), EC 1.2.1.3
   H2O + indol-3-ylacetaldehyde + NAD -> 2 H+ + indole-3-acetate + NADH  (mitochondrion)
   Genes: ALD4 [rt2756]

3. aldehyde dehydrogenase (tryptophol, NAD), EC 1.1.1.1, 1.1.1.284
   H+ + indol-3-ylacetaldehyde + NADH -> tryptophol + NAD  (mitochondrion)
   Genes: ADH4 [rt0733] or rt3939

4. L-tryptophan:oxygen 2,3-oxidoreductase (decyclizing), EC 1.13.11.11
   oxygen + L-tryptophan -> N-formyl-L-kynurenine  (cytoplasm)
   Genes: BNA2 [rt7555]

5. N-formyl-L-kynurenine amidohydrolase, EC 3.5.1.9
   N-formyl-L-kynurenine + H2O -> L-kynurenine + formate + H+  (cytoplasm)
   Genes: BNA7 [rt6420] or BNA3 [rt0172] or rt3408

6. kynureninase, EC 3.7.1.3
   L-kynurenine + H2O -> L-alanine + anthranilate + H+  (cytoplasm)
   Genes: BNA5 [rt0357]

7. kynurenine aminotransferase, EC 2.6.1.7
   L-kynurenine + pyruvate <-> L-alanine + H2O + H+ + kynurenic acid  (cytoplasm)
   Genes: BNA3 [rt0172] or rt4039

8. kynurenine 3-monooxygenase, EC 1.14.13.9
   L-kynurenine + H+ + NADPH + oxygen -> H2O + 3-hydroxy-L-kynurenine + NADP(+)  (cytoplasm)
   Genes: BNA4 [rt0899]

9. 3-hydroxy-L-kynurenine hydrolase, EC 3.7.1.3
   H2O + 3-hydroxy-L-kynurenine -> 3-hydroxyanthranilate + L-alanine + H+  (cytoplasm)
   Genes: BNA5 [rt0357]

10. 3-hydroxyanthranilate 3,4-dioxygenase, EC 1.13.11.6
   3-hydroxyanthranilate + oxygen -> 2-amino-3-carboxymuconate-6-semialdehyde + H+  (cytoplasm)
   Genes: BNA1 [rt0234]

11. spontaneous 2-amino-3-carboxymuconate-6-semialdehyde to quinolinate
   2-amino-3-carboxymuconate-6-semialdehyde -> H2O + quinolinate  (cytoplasm)

12. 2-Amino-3-carboxymuconate semialdehyde carboxy-lyase, EC 4.1.1.45
   2-amino-3-carboxymuconate-6-semialdehyde + 2 H+ <-> 2-Aminomuconate semialdehyde + CO2  (cytoplasm)
   Genes: rt4548

13. tryptophan transaminase, EC 2.6.1.27
   2-oxoglutarate + L-tryptophan -> L-glutamate + indole-3-pyruvate  (cytoplasm)
   Genes: ARO8 [rt7471]

14. indole-3-pyruvate decarboxylase, EC 4.1.1.43
   H+ + indole-3-pyruvate -> CO2 + indol-3-ylacetaldehyde  (cytoplasm)
   Genes: PDC1 [rt7423]

15. aldehyde dehydrogenase (tryptophol, NAD), EC 1.1.1.1, 1.1.1.284
   H+ + indol-3-ylacetaldehyde + NADH -> tryptophol + NAD  (cytoplasm)
   Genes: ADH5 [rt7110] or SFA1 [rt5740] or ADH1 [rt8149]

16. acetyl-CoA C-acyltransferase (acetyl-CoA), EC 2.3.1.9
   acetoacetyl-CoA + CoA -> 2 acetyl-CoA  (peroxisome)
   Genes: POT1 [rt5445] or POTx2_rt [rt6860] or POTx3_rt [rt0697]

17. L-tryptophan decarboxy-lyase
   H+ + L-tryptophan <-> CO2 + Tryptamine  (cytoplasm)
   Genes: rt1736

18. 3-Indoleacetonitrile aminohydrolase
   2 H2O + 3-Indoleacetonitrile <-> indole-3-acetate + ammonium  (cytoplasm)
   Genes: NIT2 [rt4042]